Protective effect of hUMSC-Exos on TICs in POI rats
hUMSC-derived exosomes alleviate follicular interstitial cell autophagy by let-7a-5p/AMPK/mTOR axis in POI rats. Yu Tang, et al. Stem Cell Res Ther. 2025;16(NA). PMC12145602, F9

Schematic diagram of protective effect of hUMSC-Exos on TICs in POI rats. hUMSC-Exos restored ovarian function in POI rats by delivering let-7a-5p and targeting AMPK/mTOR signaling pathway, blocking AMPK/mTOR axis-mediated autophagy in TICs

Candidate Homo sapiens genes, from OCR of the figure and alias matching: MTOR, PRKAA1, PRKAA2, PRKAB1, PRKAB2, PRKAG1, PRKAG2, PRKAG3, MAP1LC3A, GTF2H1, SQSTM1, KHDRBS1, NUP62, DCTN4, LCS1
